Pathway figure: Biomarker Value of miR-221 and miR-222 as Potential Substrates in the Differential Diagnosis of Papillary Thyroid Cancer Based on Data Synthesis and Bioinformatics Approach
Paper: Biomarker Value of miR-221 and miR-222 as Potential Substrates in the Differential Diagnosis of Papillary Thyroid Cancer Based on Data Synthesis and Bioinformatics Approach. Shang Cai, et al. Front Endocrinol (Lausanne). 2021;12:794490. PMC8859251, F9
Candidate Homo sapiens genes, from OCR of the figure and alias matching: SI, TRA, C2, DAO, TSC2, BAD, SRC, 100187907, GATA4, PFKP

Caption: The thyroid hormone signaling pathway enriched in KEGG. Objects with pentagrams are acting locus by mapped genes. KEGG, Kyoto encyclopedia of genes and genomes.
